iEC1349_Crooks: Cell Envelope Biosynthesis
Organism: Escherichia coli ATCC 8739
133 reactions and 52 genes.
The model file names no subsystems; reactions are grouped by the subsystem or pathway that their identifiers have in BiGG, VMH, KEGG or MetaCyc, so a group may be only a fragment of its pathway.

1. 3-oxoacyl-[acyl-carrier-protein] reductase (n-C4:0), EC 1.1.1.100
   Acetoacetyl-ACP + H+ + Nicotinamide adenine dinucleotide phosphate - reduced ⇌ (3R)-3-Hydroxyacyl-[acyl-carrier protein] + Nicotinamide adenine dinucleotide phosphate  (cytosol)
   Genes: fabG

2. 3-hydroxyacyl-[acyl-carrier-protein] dehydratase (n-C4:0), EC 4.2.1.58
   (3R)-3-Hydroxyacyl-[acyl-carrier protein] → But-2-enoyl-[acyl-carrier protein] + H2O  (cytosol)
   Genes: ECOLC_RS14205 or ECOLC_RS18705

3. Enoyl-[acyl-carrier-protein] reductase (NADH) (n-C4:0), EC 2.3.1.-
   But-2-enoyl-[acyl-carrier protein] + H+ + Nicotinamide adenine dinucleotide - reduced → Butyryl-ACP (n-C4:0ACP) + Nicotinamide adenine dinucleotide  (cytosol)
   Genes: ECOLC_RS12515

4. 3-oxoacyl-[acyl-carrier-protein] synthase (n-C6:0), EC 2.3.1.86
   Butyryl-ACP (n-C4:0ACP) + H+ + Malonyl-[acyl-carrier protein] → 3-Oxohexanoyl-[acyl-carrier protein] + Acyl carrier protein + CO2  (cytosol)
   Genes: ECOLC_RS13445 or ECOLC_RS07145

5. 3-oxoacyl-[acyl-carrier-protein] reductase (n-C6:0), EC 2.3.1.86, 2.3.1.-, 2.3.1.85, 1.1.1.100
   3-Oxohexanoyl-[acyl-carrier protein] + H+ + Nicotinamide adenine dinucleotide phosphate - reduced ⇌ (R)-3-Hydroxyhexanoyl-[acyl-carrier protein] + Nicotinamide adenine dinucleotide phosphate  (cytosol)
   Genes: fabG

6. 3-hydroxyacyl-[acyl-carrier-protein] dehydratase (n-C6:0), EC 2.3.1.85, 4.2.1.58, 2.3.1.86, 4.2.1.59, 2.3.1.-
   (R)-3-Hydroxyhexanoyl-[acyl-carrier protein] → H2O + Trans-Hex-2-enoyl-[acyl-carrier protein]  (cytosol)
   Genes: ECOLC_RS14205 or ECOLC_RS18705

7. Enoyl-[acyl-carrier-protein] reductase (NADH) (n-C6:0), EC 2.3.1.-
   H+ + Nicotinamide adenine dinucleotide - reduced + Trans-Hex-2-enoyl-[acyl-carrier protein] → Hexanoyl-ACP (n-C6:0ACP) + Nicotinamide adenine dinucleotide  (cytosol)
   Genes: ECOLC_RS12515

8. 3-oxoacyl-[acyl-carrier-protein] synthase (n-C8:0), EC 2.3.1.86
   H+ + Hexanoyl-ACP (n-C6:0ACP) + Malonyl-[acyl-carrier protein] → 3-Oxooctanoyl-[acyl-carrier protein] + Acyl carrier protein + CO2  (cytosol)
   Genes: ECOLC_RS07145 or ECOLC_RS13445

9. 3-oxoacyl-[acyl-carrier-protein] reductase (n-C8:0), EC 2.3.1.86, 2.3.1.-, 2.3.1.85, 1.1.1.100
   3-Oxooctanoyl-[acyl-carrier protein] + H+ + Nicotinamide adenine dinucleotide phosphate - reduced ⇌ (R)-3-Hydroxyoctanoyl-[acyl-carrier protein] + Nicotinamide adenine dinucleotide phosphate  (cytosol)
   Genes: fabG

10. 3-hydroxyacyl-[acyl-carrier-protein] dehydratase (n-C8:0), EC 2.3.1.85, 4.2.1.58, 2.3.1.86, 4.2.1.61, 4.2.1.59, 2.3.1.-
   (R)-3-Hydroxyoctanoyl-[acyl-carrier protein] → H2O + Trans-Oct-2-enoyl-[acyl-carrier protein]  (cytosol)
   Genes: ECOLC_RS14205 or ECOLC_RS18705

11. Enoyl-[acyl-carrier-protein] reductase (NADH) (n-C8:0), EC 2.3.1.-
   H+ + Nicotinamide adenine dinucleotide - reduced + Trans-Oct-2-enoyl-[acyl-carrier protein] → Nicotinamide adenine dinucleotide + Octanoyl-ACP (n-C8:0ACP)  (cytosol)
   Genes: ECOLC_RS12515

12. 3-oxoacyl-[acyl-carrier-protein] synthase (n-C10:0), EC 2.3.1.86
   H+ + Malonyl-[acyl-carrier protein] + Octanoyl-ACP (n-C8:0ACP) → 3-Oxodecanoyl-[acyl-carrier protein] + Acyl carrier protein + CO2  (cytosol)
   Genes: ECOLC_RS07145 or ECOLC_RS13445

13. 3-oxoacyl-[acyl-carrier-protein] reductase (n-C10:0), EC 2.3.1.86, 2.3.1.-, 2.3.1.85, 1.1.1.100
   3-Oxodecanoyl-[acyl-carrier protein] + H+ + Nicotinamide adenine dinucleotide phosphate - reduced ⇌ (R)-3-Hydroxydecanoyl-[acyl-carrier protein] + Nicotinamide adenine dinucleotide phosphate  (cytosol)
   Genes: fabG

14. 3-hydroxyacyl-[acyl-carrier-protein] dehydratase (n-C10:0), EC 2.3.1.85, 4.2.1.58, 4.2.1.60, 2.3.1.86, 4.2.1.61, 4.2.1.59, 2.3.1.-
   (R)-3-Hydroxydecanoyl-[acyl-carrier protein] → H2O + Trans-Dec-2-enoyl-[acyl-carrier protein]  (cytosol)
   Genes: ECOLC_RS14205 or ECOLC_RS18705

15. Enoyl-[acyl-carrier-protein] reductase (NADH) (n-C10:0), EC 2.3.1.-
   H+ + Nicotinamide adenine dinucleotide - reduced + Trans-Dec-2-enoyl-[acyl-carrier protein] → Decanoyl-ACP (n-C10:0ACP) + Nicotinamide adenine dinucleotide  (cytosol)
   Genes: ECOLC_RS12515

16. 3-oxoacyl-[acyl-carrier-protein] synthase (n-C12:0), EC 2.3.1.86
   Decanoyl-ACP (n-C10:0ACP) + H+ + Malonyl-[acyl-carrier protein] → 3-Oxododecanoyl-[acyl-carrier protein] + Acyl carrier protein + CO2  (cytosol)
   Genes: ECOLC_RS13445 or ECOLC_RS07145

17. 3-oxoacyl-[acyl-carrier-protein] reductase (n-C12:0), EC 2.3.1.86, 2.3.1.-, 2.3.1.85, 1.1.1.100
   3-Oxododecanoyl-[acyl-carrier protein] + H+ + Nicotinamide adenine dinucleotide phosphate - reduced ⇌ (R)-3-Hydroxydodecanoyl-[acyl-carrier protein] + Nicotinamide adenine dinucleotide phosphate  (cytosol)
   Genes: fabG

18. 3-hydroxyacyl-[acyl-carrier-protein] dehydratase (n-C12:0), EC 2.3.1.85, 4.2.1.58, 4.2.1.60, 2.3.1.86, 4.2.1.61, 4.2.1.59, 2.3.1.-
   (R)-3-Hydroxydodecanoyl-[acyl-carrier protein] → H2O + Trans-Dodec-2-enoyl-[acyl-carrier protein]  (cytosol)
   Genes: ECOLC_RS18705 or ECOLC_RS14205

19. Enoyl-[acyl-carrier-protein] reductase (NADH) (n-C12:0), EC 2.3.1.-
   H+ + Nicotinamide adenine dinucleotide - reduced + Trans-Dodec-2-enoyl-[acyl-carrier protein] → Dodecanoyl-ACP (n-C12:0ACP) + Nicotinamide adenine dinucleotide  (cytosol)
   Genes: ECOLC_RS12515

20. 3-oxoacyl-[acyl-carrier-protein] synthase (n-C14:0), EC 2.3.1.86
   Dodecanoyl-ACP (n-C12:0ACP) + H+ + Malonyl-[acyl-carrier protein] → 3-Oxotetradecanoyl-[acyl-carrier protein] + Acyl carrier protein + CO2  (cytosol)
   Genes: ECOLC_RS07145 or ECOLC_RS13445

21. 3-oxoacyl-[acyl-carrier-protein] reductase (n-C14:0), EC 2.3.1.86, 2.3.1.-, 2.3.1.85, 1.1.1.100
   3-Oxotetradecanoyl-[acyl-carrier protein] + H+ + Nicotinamide adenine dinucleotide phosphate - reduced ⇌ (R)-3-Hydroxytetradecanoyl-[acyl-carrier protein] + Nicotinamide adenine dinucleotide phosphate  (cytosol)
   Genes: fabG

22. 3-hydroxyacyl-[acyl-carrier-protein] dehydratase (n-C14:0), EC 2.3.1.85, 2.3.1.86, 4.2.1.61, 4.2.1.59, 2.3.1.-
   (R)-3-Hydroxytetradecanoyl-[acyl-carrier protein] → H2O + Trans-Tetradec-2-enoyl-[acyl-carrier protein]  (cytosol)
   Genes: ECOLC_RS14205 or ECOLC_RS18705

23. Enoyl-[acyl-carrier-protein] reductase (NADH) (n-C14:0), EC 2.3.1.-
   H+ + Nicotinamide adenine dinucleotide - reduced + Trans-Tetradec-2-enoyl-[acyl-carrier protein] → Myristoyl-ACP (n-C14:0ACP) + Nicotinamide adenine dinucleotide  (cytosol)
   Genes: ECOLC_RS12515

24. 3-oxoacyl-[acyl-carrier-protein] synthase (n-C16:0), EC 2.3.1.86
   H+ + Malonyl-[acyl-carrier protein] + Myristoyl-ACP (n-C14:0ACP) → 3-Oxohexadecanoyl-[acyl-carrier protein] + Acyl carrier protein + CO2  (cytosol)
   Genes: ECOLC_RS07145 or ECOLC_RS13445

25. 3-oxoacyl-[acyl-carrier-protein] reductase (n-C16:0), EC 2.3.1.86, 2.3.1.-, 2.3.1.85, 1.1.1.100
   3-Oxohexadecanoyl-[acyl-carrier protein] + H+ + Nicotinamide adenine dinucleotide phosphate - reduced ⇌ R-3-hydroxypalmitoyl-[acyl-carrier protein] + Nicotinamide adenine dinucleotide phosphate  (cytosol)
   Genes: fabG

26. 3-hydroxyacyl-[acyl-carrier-protein] dehydratase (n-C16:0), EC 2.3.1.85, 2.3.1.86, 4.2.1.61, 4.2.1.59, 2.3.1.-
   R-3-hydroxypalmitoyl-[acyl-carrier protein] → H2O + Trans-Hexadec-2-enoyl-[acyl-carrier protein]  (cytosol)
   Genes: ECOLC_RS14205 or ECOLC_RS18705

27. Enoyl-[acyl-carrier-protein] reductase (NADH) (n-C16:0), EC 1.3.1.9
   H+ + Nicotinamide adenine dinucleotide - reduced + Trans-Hexadec-2-enoyl-[acyl-carrier protein] → Nicotinamide adenine dinucleotide + Palmitoyl-ACP (n-C16:0ACP)  (cytosol)
   Genes: ECOLC_RS12515

28. 3-oxoacyl-[acyl-carrier-protein] synthase (n-C18:0), EC 2.3.1.41
   H+ + Malonyl-[acyl-carrier protein] + Palmitoyl-ACP (n-C16:0ACP) → 3-Oxooctadecanoyl-[acyl-carrier protein] + Acyl carrier protein + CO2  (cytosol)
   Genes: ECOLC_RS13445 or ECOLC_RS07145

29. 3-oxoacyl-[acyl-carrier-protein] reductase (n-C18:0), EC 1.1.1.100
   3-Oxooctadecanoyl-[acyl-carrier protein] + H+ + Nicotinamide adenine dinucleotide phosphate - reduced ⇌ (R)-3-Hydroxyoctadecanoyl-[acyl-carrier protein] + Nicotinamide adenine dinucleotide phosphate  (cytosol)
   Genes: fabG

30. 3-hydroxyacyl-[acyl-carrier-protein] dehydratase (n-C18:0), EC 4.2.1.61, 4.2.1.-, 2.3.1.-
   (R)-3-Hydroxyoctadecanoyl-[acyl-carrier protein] → H2O + Trans-octadec-2-enoyl-[acyl-carrier protein]  (cytosol)
   Genes: ECOLC_RS14205 or ECOLC_RS18705

31. Enoyl-[acyl-carrier-protein] reductase (NADH) (n-C18:0), EC 1.3.1.9
   H+ + Nicotinamide adenine dinucleotide - reduced + Trans-octadec-2-enoyl-[acyl-carrier protein] → Nicotinamide adenine dinucleotide + Octadecanoyl-ACP (n-C18:0ACP)  (cytosol)
   Genes: ECOLC_RS12515

32. Enoyl-[acyl-carrier-protein] reductase (NADPH) (n-C18:0), EC 1.3.1.10
   H+ + Nicotinamide adenine dinucleotide phosphate - reduced + Trans-octadec-2-enoyl-[acyl-carrier protein] → Nicotinamide adenine dinucleotide phosphate + Octadecanoyl-ACP (n-C18:0ACP)  (cytosol)
   Genes: ECOLC_RS12515

33. Acyl-[acyl-carrier-protein] synthetase  (n-C18:0), EC 6.2.1.20
   Acyl carrier protein + ATP + Octadecanoate (n-C18:0) → AMP + Octadecanoyl-ACP (n-C18:0ACP) + Diphosphate  (cytosol)
   Genes: ECOLC_RS04690 and ECOLC_RS13450

34. Acyl-[acyl-carrier-protein] synthetase  (n-C12:0), EC 6.2.1.
   Acyl carrier protein + ATP + Dodecanoate (n-C12:0) → AMP + Dodecanoyl-ACP (n-C12:0ACP) + Diphosphate  (cytosol)
   Genes: ECOLC_RS04690 and ECOLC_RS13450

35. Fatty-acyl-ACP hydrolase, EC 3.1.2.21
   Dodecanoyl-ACP (n-C12:0ACP) + H2O → Acyl carrier protein + Dodecanoate (n-C12:0) + H+  (cytosol)
   Genes: ECOLC_RS17350

36. Acyl-[acyl-carrier-protein] synthetase  (n-C10:0), EC 6.2.1.20
   Acyl carrier protein + ATP + Decanoate (n-C10:0) → AMP + Decanoyl-ACP (n-C10:0ACP) + Diphosphate  (cytosol)
   Genes: ECOLC_RS04690 and ECOLC_RS13450

37. Fatty-acyl-ACP hydrolase, EC 3.1.2.21
   Decanoyl-ACP (n-C10:0ACP) + H2O → Acyl carrier protein + Decanoate (n-C10:0) + H+  (cytosol)
   Genes: ECOLC_RS17350

38. Acyl-[acyl-carrier-protein] synthetase  (n-C8:0), EC 6.2.1.
   Acyl carrier protein + ATP + Octanoate (n-C8:0) → AMP + Octanoyl-ACP (n-C8:0ACP) + Diphosphate  (cytosol)
   Genes: ECOLC_RS04690 and ECOLC_RS13450

39. Fatty-acyl-ACP hydrolase, EC 3.1.2.21
   H2O + Octanoyl-ACP (n-C8:0ACP) → Acyl carrier protein + H+ + Octanoate (n-C8:0)  (cytosol)
   Genes: ECOLC_RS17350

40. Acyl-[acyl-carrier-protein] synthetase  (n-C14:1), EC 6.2.1.20
   Acyl carrier protein + ATP + Tetradecenoate (n-C14:1) → AMP + Diphosphate + Cis-tetradec-7-enoyl-[acyl-carrier protein] (n-C14:1)  (cytosol)
   Genes: ECOLC_RS04690 and ECOLC_RS13450

41. 3-oxoacyl-[acyl-carrier-protein] synthase (n-C16:1), EC 2.3.1.41
   H+ + Malonyl-[acyl-carrier protein] + Cis-tetradec-7-enoyl-[acyl-carrier protein] (n-C14:1) → 3-oxo-cis-palm-9-eoyl-[acyl-carrier protein] + Acyl carrier protein + CO2  (cytosol)
   Genes: ECOLC_RS07145

42. 3-oxoacyl-[acyl-carrier-protein] reductase (n-C16:1), EC 1.1.1.100
   3-oxo-cis-palm-9-eoyl-[acyl-carrier protein] + H+ + Nicotinamide adenine dinucleotide phosphate - reduced → (R)-3-hydroxy-cis-palm-9-eoyl-[acyl-carrier protein] + Nicotinamide adenine dinucleotide phosphate  (cytosol)
   Genes: fabG

43. 3-hydroxyacyl-[acyl-carrier-protein] dehydratase (n-C16:1), EC 4.2.1.61
   (R)-3-hydroxy-cis-palm-9-eoyl-[acyl-carrier protein] → H2O + Trans-3-cis-9-palmitoleoyl-[acyl-carrier protein]  (cytosol)
   Genes: ECOLC_RS18705 or ECOLC_RS14205

44. Enoyl-[acyl-carrier-protein] reductase (NADH) (n-C16:1), EC 1.3.1.9
   H+ + Nicotinamide adenine dinucleotide - reduced + Trans-3-cis-9-palmitoleoyl-[acyl-carrier protein] → Cis-hexadec-9-enoyl-[acyl-carrier protein] (n-C16:1) + Nicotinamide adenine dinucleotide  (cytosol)
   Genes: ECOLC_RS12515

45. 3-oxoacyl-[acyl-carrier-protein] synthase (n-C18:1), EC 2.3.1.179
   H+ + Cis-hexadec-9-enoyl-[acyl-carrier protein] (n-C16:1) + Malonyl-[acyl-carrier protein] → 3-oxo-cis-vacc-11-enoyl-[acyl-carrier protein] + Acyl carrier protein + CO2  (cytosol)
   Genes: ECOLC_RS13445

46. 3-oxoacyl-[acyl-carrier-protein] reductase (n-C18:1), EC 1.1.1.100
   3-oxo-cis-vacc-11-enoyl-[acyl-carrier protein] + H+ + Nicotinamide adenine dinucleotide phosphate - reduced → (R)-3-hydroxy-cis-vacc-11-enoyl-[acyl-carrier protein] + Nicotinamide adenine dinucleotide phosphate  (cytosol)
   Genes: fabG

47. 3-hydroxyacyl-[acyl-carrier-protein] dehydratase (n-C18:1), EC 4.2.1.61
   (R)-3-hydroxy-cis-vacc-11-enoyl-[acyl-carrier protein] → H2O + Trans-3-cis-11-vacceoyl-[acyl-carrier protein]  (cytosol)
   Genes: ECOLC_RS14205 or ECOLC_RS18705

48. Enoyl-[acyl-carrier-protein] reductase (NADH) (n-C18:1), EC 1.3.1.9
   H+ + Nicotinamide adenine dinucleotide - reduced + Trans-3-cis-11-vacceoyl-[acyl-carrier protein] → Nicotinamide adenine dinucleotide + Cis-octadec-11-enoyl-[acyl-carrier protein] (n-C18:1)  (cytosol)
   Genes: ECOLC_RS12515

49. Enoyl-[acyl-carrier-protein] reductase (NADPH) (n-C18:1), EC 1.3.1.10
   H+ + Nicotinamide adenine dinucleotide phosphate - reduced + Trans-3-cis-11-vacceoyl-[acyl-carrier protein] → Nicotinamide adenine dinucleotide phosphate + Cis-octadec-11-enoyl-[acyl-carrier protein] (n-C18:1)  (cytosol)
   Genes: ECOLC_RS12515

50. Acyl-[acyl-carrier-protein] synthetase (n-C14:0), EC 6.2.1.20
   Acyl carrier protein + ATP + Tetradecanoate (n-C14:0) → AMP + Myristoyl-ACP (n-C14:0ACP) + Diphosphate  (cytosol)
   Genes: ECOLC_RS04690 and ECOLC_RS13450

51. Fatty-acyl-ACP hydrolase, EC 3.1.2.14
   H2O + Myristoyl-ACP (n-C14:0ACP) → Acyl carrier protein + H+ + Tetradecanoate (n-C14:0)  (cytosol)
   Genes: ECOLC_RS17350

52. Acyl-[acyl-carrier-protein] synthetase  (n-C16:0), EC 6.2.1.20
   Acyl carrier protein + ATP + Hexadecanoate (n-C16:0) → AMP + Palmitoyl-ACP (n-C16:0ACP) + Diphosphate  (cytosol)
   Genes: ECOLC_RS04690 and ECOLC_RS13450

53. Fatty-acyl-ACP hydrolase, EC 3.1.2.14
   H2O + Palmitoyl-ACP (n-C16:0ACP) → Acyl carrier protein + H+ + Hexadecanoate (n-C16:0)  (cytosol)
   Genes: ECOLC_RS17350

54. Acyl-[acyl-carrier-protein] synthetase  (n-C16:1)
   Acyl carrier protein + ATP + Hexadecenoate (n-C16:1) → AMP + Cis-hexadec-9-enoyl-[acyl-carrier protein] (n-C16:1) + Diphosphate  (cytosol)
   Genes: ECOLC_RS04690 and ECOLC_RS13450

55. Fatty-acyl-ACP hydrolase, EC 3.1.2.14
   H2O + Cis-hexadec-9-enoyl-[acyl-carrier protein] (n-C16:1) → Acyl carrier protein + H+ + Hexadecenoate (n-C16:1)  (cytosol)
   Genes: ECOLC_RS17350

56. Acyl-[acyl-carrier-protein] synthetase  (n-C18:1)
   Acyl carrier protein + ATP + Octadecenoate (n-C18:1) → AMP + Cis-octadec-11-enoyl-[acyl-carrier protein] (n-C18:1) + Diphosphate  (cytosol)
   Genes: ECOLC_RS04690 and ECOLC_RS13450

57. Enoyl-[acyl-carrier-protein] reductase (NADPH) (n-C16:1), EC 1.3.1.10
   H+ + Nicotinamide adenine dinucleotide phosphate - reduced + Trans-3-cis-9-palmitoleoyl-[acyl-carrier protein] → Cis-hexadec-9-enoyl-[acyl-carrier protein] (n-C16:1) + Nicotinamide adenine dinucleotide phosphate  (cytosol)
   Genes: ECOLC_RS12515

58. Fatty-acyl-ACP hydrolase, EC 3.1.2.14
   H2O + Cis-tetradec-7-enoyl-[acyl-carrier protein] (n-C14:1) → Acyl carrier protein + H+ + Tetradecenoate (n-C14:1)  (cytosol)
   Genes: ECOLC_RS17350

59. Enoyl-[acyl-carrier-protein] reductase (NADPH) (n-C16:0), EC 1.3.1.10
   H+ + Nicotinamide adenine dinucleotide phosphate - reduced + Trans-Hexadec-2-enoyl-[acyl-carrier protein] → Nicotinamide adenine dinucleotide phosphate + Palmitoyl-ACP (n-C16:0ACP)  (cytosol)
   Genes: ECOLC_RS12515

60. Enoyl-[acyl-carrier-protein] reductase (NADPH) (n-C14:0), EC 2.3.1.86
   H+ + Nicotinamide adenine dinucleotide phosphate - reduced + Trans-Tetradec-2-enoyl-[acyl-carrier protein] → Myristoyl-ACP (n-C14:0ACP) + Nicotinamide adenine dinucleotide phosphate  (cytosol)
   Genes: ECOLC_RS12515

61. Enoyl-[acyl-carrier-protein] reductase (NADPH) (n-C12:0), EC 2.3.1.86
   H+ + Nicotinamide adenine dinucleotide phosphate - reduced + Trans-Dodec-2-enoyl-[acyl-carrier protein] → Dodecanoyl-ACP (n-C12:0ACP) + Nicotinamide adenine dinucleotide phosphate  (cytosol)
   Genes: ECOLC_RS12515

62. Enoyl-[acyl-carrier-protein] reductase (NADPH) (n-C10:0), EC 2.3.1.86
   H+ + Nicotinamide adenine dinucleotide phosphate - reduced + Trans-Dec-2-enoyl-[acyl-carrier protein] → Decanoyl-ACP (n-C10:0ACP) + Nicotinamide adenine dinucleotide phosphate  (cytosol)
   Genes: ECOLC_RS12515

63. Trans-2-decenoyl-ACP isomerase
   Trans-Dec-2-enoyl-[acyl-carrier protein] ⇌ Cis-dec-3-enoyl-[acyl-carrier protein] (n-C10:1)  (cytosol)
   Genes: ECOLC_RS14205

64. 3-oxoacyl-[acyl-carrier-protein] synthase (n-C12:1), EC 2.3.1.41
   Cis-dec-3-enoyl-[acyl-carrier protein] (n-C10:1) + H+ + Malonyl-[acyl-carrier protein] → 3-oxo-cis-dodec-5-enoyl-[acyl-carrier protein] + Acyl carrier protein + CO2  (cytosol)
   Genes: ECOLC_RS07145

65. 3-oxoacyl-[acyl-carrier-protein] reductase (n-C12:1), EC 1.1.1.100
   3-oxo-cis-dodec-5-enoyl-[acyl-carrier protein] + H+ + Nicotinamide adenine dinucleotide phosphate - reduced → (R)-3-hydroxy-cis-dodec-5-enoyl-[acyl-carrier protein] + Nicotinamide adenine dinucleotide phosphate  (cytosol)
   Genes: fabG

66. 3-hydroxyacyl-[acyl-carrier-protein] dehydratase (n-C12:1), EC 4.2.1.61
   (R)-3-hydroxy-cis-dodec-5-enoyl-[acyl-carrier protein] → H2O + Trans-3-cis-5-dodecenoyl-[acyl-carrier protein]  (cytosol)
   Genes: ECOLC_RS18705 or ECOLC_RS14205

67. Enoyl-[acyl-carrier-protein] reductase (NADH) (n-C12:1), EC 1.3.1.9
   H+ + Nicotinamide adenine dinucleotide - reduced + Trans-3-cis-5-dodecenoyl-[acyl-carrier protein] → Cis-dodec-5-enoyl-[acyl-carrier protein] (n-C12:1) + Nicotinamide adenine dinucleotide  (cytosol)
   Genes: ECOLC_RS12515

68. 3-oxoacyl-[acyl-carrier-protein] synthase (n-C14:1), EC 2.3.1.41
   Cis-dodec-5-enoyl-[acyl-carrier protein] (n-C12:1) + H+ + Malonyl-[acyl-carrier protein] → 3-oxo-cis-myristol-7-eoyl-[acyl-carrier protein] + Acyl carrier protein + CO2  (cytosol)
   Genes: ECOLC_RS07145

69. 3-oxoacyl-[acyl-carrier-protein] reductase (n-C14:1), EC 1.1.1.100
   3-oxo-cis-myristol-7-eoyl-[acyl-carrier protein] + H+ + Nicotinamide adenine dinucleotide phosphate - reduced → (R)-3-hydroxy-cis-myristol-7-eoyl-[acyl-carrier protein] + Nicotinamide adenine dinucleotide phosphate  (cytosol)
   Genes: fabG

70. 3-hydroxyacyl-[acyl-carrier-protein] dehydratase (n-C14:1), EC 4.2.1.61
   (R)-3-hydroxy-cis-myristol-7-eoyl-[acyl-carrier protein] → H2O + Trans-3-cis-7-myristoleoyl-[acyl-carrier protein]  (cytosol)
   Genes: ECOLC_RS14205 or ECOLC_RS18705

71. Enoyl-[acyl-carrier-protein] reductase (NADH) (n-C14:1), EC 1.3.1.9
   H+ + Nicotinamide adenine dinucleotide - reduced + Trans-3-cis-7-myristoleoyl-[acyl-carrier protein] → Nicotinamide adenine dinucleotide + Cis-tetradec-7-enoyl-[acyl-carrier protein] (n-C14:1)  (cytosol)
   Genes: ECOLC_RS12515

72. Enoyl-[acyl-carrier-protein] reductase (NADPH) (n-C14:1), EC 1.3.1.10
   H+ + Nicotinamide adenine dinucleotide phosphate - reduced + Trans-3-cis-7-myristoleoyl-[acyl-carrier protein] → Nicotinamide adenine dinucleotide phosphate + Cis-tetradec-7-enoyl-[acyl-carrier protein] (n-C14:1)  (cytosol)
   Genes: ECOLC_RS12515

73. Enoyl-[acyl-carrier-protein] reductase (NADPH) (n-C12:1), EC 1.3.1.10
   H+ + Nicotinamide adenine dinucleotide phosphate - reduced + Trans-3-cis-5-dodecenoyl-[acyl-carrier protein] → Cis-dodec-5-enoyl-[acyl-carrier protein] (n-C12:1) + Nicotinamide adenine dinucleotide phosphate  (cytosol)
   Genes: ECOLC_RS12515

74. Enoyl-[acyl-carrier-protein] reductase (NADPH) (n-C8:0), EC 2.3.1.86
   H+ + Nicotinamide adenine dinucleotide phosphate - reduced + Trans-Oct-2-enoyl-[acyl-carrier protein] → Nicotinamide adenine dinucleotide phosphate + Octanoyl-ACP (n-C8:0ACP)  (cytosol)
   Genes: ECOLC_RS12515

75. Enoyl-[acyl-carrier-protein] reductase (NADPH) (n-C6:0), EC 2.3.1.86
   H+ + Nicotinamide adenine dinucleotide phosphate - reduced + Trans-Hex-2-enoyl-[acyl-carrier protein] → Hexanoyl-ACP (n-C6:0ACP) + Nicotinamide adenine dinucleotide phosphate  (cytosol)
   Genes: ECOLC_RS12515

76. Enoyl-[acyl-carrier-protein] reductase (NADPH) (n-C4:0), EC 2.3.1.86
   But-2-enoyl-[acyl-carrier protein] + H+ + Nicotinamide adenine dinucleotide phosphate - reduced → Butyryl-ACP (n-C4:0ACP) + Nicotinamide adenine dinucleotide phosphate  (cytosol)
   Genes: ECOLC_RS12515

77. D-alanine-D-alanine ligase (reversible), EC 6.3.2.4
   2 D-Alanine + ATP ⇌ ADP + D-Alanyl-D-alanine + H+ + Phosphate  (cytosol)
   Genes: ECOLC_RS17470 or ddl

78. UDP-N-acetylmuramoyl-L-alanyl-D-glutamyl-meso-2,6-diaminopimeloyl-D-alanyl-D-alanine synthetase, EC 6.3.2.10
   D-Alanyl-D-alanine + ATP + UDP-N-acetylmuramoyl-L-alanyl-D-gamma-glutamyl-meso-2,6-diaminopimelate → ADP + H+ + Phosphate + UDP-N-acetylmuramoyl-L-alanyl-D-glutamyl-meso-2,6-diaminopimeloyl-D-alanyl-D-alanine  (cytosol)
   Genes: ECOLC_RS19175

79. Phospho-N-acetylmuramoyl-pentapeptide-transferase (meso-2,6-diaminopimelate), EC 2.7.8.13
   Undecaprenyl phosphate + UDP-N-acetylmuramoyl-L-alanyl-D-glutamyl-meso-2,6-diaminopimeloyl-D-alanyl-D-alanine → Undecaprenyl-diphospho-N-acetylmuramoyl-L-alanyl-D-glutamyl-meso-2,6-diaminopimeloyl-D-alanyl-D-alanine + UMP  (cytosol)
   Genes: ECOLC_RS19170

80. UDP-N-acetylglucosamine-N-acetylmuramyl-(pentapeptide)pyrophosphoryl-undecaprenol N-acetylglucosamine transferase, EC 2.4.1.227
   UDP-N-acetyl-D-glucosamine + Undecaprenyl-diphospho-N-acetylmuramoyl-L-alanyl-D-glutamyl-meso-2,6-diaminopimeloyl-D-alanyl-D-alanine → H+ + Undecaprenyl-diphospho-N-acetylmuramoyl-(N-acetylglucosamine)-L-ala-D-glu-meso-2,6-diaminopimeloyl-D-ala-D-ala + UDP  (cytosol)
   Genes: ECOLC_RS19155

81. Ethanolamine ammonia-lyase, EC 4.3.1.7
   Ethanolamine → Acetaldehyde + Ammonium  (cytosol)
   Genes: ECOLC_RS06645 and ECOLC_RS06640

82. Fatty-acid-CoA ligase (decanoate transport via vectoral Co-A coupling)
   ATP [cytosol] + Coenzyme A [cytosol] + Decanoate (n-C10:0) [periplasm] + H+ [periplasm] → AMP [cytosol] + Decanoyl-CoA (n-C10:0CoA) [cytosol] + H+ [cytosol] + Diphosphate [cytosol]
   Genes: ECOLC_RS09830 or ECOLC_RS10375

83. Fatty-acid-CoA thioesterase (decanoate), EC 3.1.2.2
   Decanoyl-CoA (n-C10:0CoA) + H2O → Coenzyme A + Decanoate (n-C10:0) + H+  (cytosol)
   Genes: ECOLC_RS17005

84. Fatty-acid-CoA ligase (dodecanoate transport via vectoral Co-A coupling)
   ATP [cytosol] + Coenzyme A [cytosol] + Dodecanoate (n-C12:0) [periplasm] + H+ [periplasm] → AMP [cytosol] + Dodecanoyl-CoA (n-C12:0CoA) [cytosol] + H+ [cytosol] + Diphosphate [cytosol]
   Genes: ECOLC_RS10375 or ECOLC_RS09830

85. Fatty-acid-CoA thioesterase (dodecanoate), EC 3.1.2.2
   Dodecanoyl-CoA (n-C12:0CoA) + H2O → Coenzyme A + Dodecanoate (n-C12:0) + H+  (cytosol)
   Genes: ECOLC_RS17005

86. Fatty-acid-CoA ligase (tetradecanoate transport via vectoral Co-A coupling)
   ATP [cytosol] + Coenzyme A [cytosol] + H+ [periplasm] + Tetradecanoate (n-C14:0) [periplasm] → AMP [cytosol] + H+ [cytosol] + Diphosphate [cytosol] + Tetradecanoyl-CoA (n-C14:0CoA) [cytosol]
   Genes: ECOLC_RS10375 or ECOLC_RS09830

87. Fatty-acid-CoA thioesterase (tetradecanoate), EC 3.1.2.2
   H2O + Tetradecanoyl-CoA (n-C14:0CoA) → Coenzyme A + H+ + Tetradecanoate (n-C14:0)  (cytosol)
   Genes: ECOLC_RS17005

88. Fatty-acid-CoA ligase (tetradecenoate transport via vectoral Co-A coupling)
   ATP [cytosol] + Coenzyme A [cytosol] + H+ [periplasm] + Tetradecenoate (n-C14:1) [periplasm] → AMP [cytosol] + H+ [cytosol] + Diphosphate [cytosol] + Tetradecenoyl-CoA (n-C14:1CoA) [cytosol]
   Genes: ECOLC_RS10375 or ECOLC_RS09830

89. Fatty-acid-CoA thioesterase (tetradecenoate)
   H2O + Tetradecenoyl-CoA (n-C14:1CoA) → Coenzyme A + H+ + Tetradecenoate (n-C14:1)  (cytosol)
   Genes: ECOLC_RS17005

90. Fatty-acid-CoA ligase (hexadecanoate transport via vectoral Co-A coupling)
   ATP [cytosol] + Coenzyme A [cytosol] + H+ [periplasm] + Hexadecanoate (n-C16:0) [periplasm] → AMP [cytosol] + H+ [cytosol] + Palmitoyl-CoA (n-C16:0CoA) [cytosol] + Diphosphate [cytosol]
   Genes: ECOLC_RS10375 or ECOLC_RS09830

91. Fatty-acid-CoA thioesterase (hexadecanoate), EC 3.1.2.22, 3.1.2.2
   H2O + Palmitoyl-CoA (n-C16:0CoA) → Coenzyme A + H+ + Hexadecanoate (n-C16:0)  (cytosol)
   Genes: ECOLC_RS17005

92. Fatty-acid-CoA ligase (hexadecenoate transport via vectoral Co-A coupling)
   ATP [cytosol] + Coenzyme A [cytosol] + H+ [periplasm] + Hexadecenoate (n-C16:1) [periplasm] → AMP [cytosol] + H+ [cytosol] + Hexadecenoyl-CoA (n-C16:1CoA) [cytosol] + Diphosphate [cytosol]
   Genes: ECOLC_RS09830 or ECOLC_RS10375

93. Fatty-acid-CoA thioesterase (hexadecenoate)
   H2O + Hexadecenoyl-CoA (n-C16:1CoA) → Coenzyme A + H+ + Hexadecenoate (n-C16:1)  (cytosol)
   Genes: ECOLC_RS17005

94. Fatty-acid-CoA ligase (octadecanoate transport via vectoral Co-A coupling)
   ATP [cytosol] + Coenzyme A [cytosol] + H+ [periplasm] + Octadecanoate (n-C18:0) [periplasm] → AMP [cytosol] + H+ [cytosol] + Diphosphate [cytosol] + Stearoyl-CoA (n-C18:0CoA) [cytosol]
   Genes: ECOLC_RS10375 or ECOLC_RS09830

95. Fatty-acid-CoA thioesterase (octadecanoate), EC 3.1.2.2
   H2O + Stearoyl-CoA (n-C18:0CoA) → Coenzyme A + H+ + Octadecanoate (n-C18:0)  (cytosol)
   Genes: ECOLC_RS17005

96. Glucosamine-1-phosphate N-acetyltransferase, EC 2.3.1.4, 2.3.1.157
   Acetyl-CoA + D-Glucosamine 1-phosphate → N-Acetyl-D-glucosamine 1-phosphate + Coenzyme A + H+  (cytosol)
   Genes: ECOLC_RS23030

97. UDP-N-acetylglucosamine diphosphorylase, EC 2.7.7.23
   N-Acetyl-D-glucosamine 1-phosphate + H+ + UTP → Diphosphate + UDP-N-acetyl-D-glucosamine  (cytosol)
   Genes: ECOLC_RS23030

98. UDP-N-acetylglucosamine:undecaprenylphosphate N-acetylglucosamine -1-phosphate transferase
   UDP-N-acetyl-D-glucosamine + Undecaprenyl phosphate → UMP + Undecaprenyl diphospho N-acetyl-glucosamine  (cytosol)
   Genes: ECOLC_RS22770

99. UDP-N-acetyl-D-mannosaminuronic acid transferase, EC 2.4.1.180
   UDP-N-acetyl-D-mannosaminouronate + Undecaprenyl diphospho N-acetyl-glucosamine → H+ + UDP + Undecaprenyl-diphospho-N-acetylglucosamine-N-acetylmannosaminuronate  (cytosol)
   Genes: ECOLC_RS22715

100. DTDP-N-4-acetamido-4,6-dideoxy-D-galactose transferase, EC 2.4.1.325
   DTDP-4-acetamido-4,6-dideoxy-D-galactose + Undecaprenyl-diphospho-N-acetylglucosamine-N-acetylmannosaminuronate → DTDP + H+ + Undecaprenyl-diphospho N-acetylglucosamine-N-acetylmannosaminuronate-N-acetamido-4,6-dideoxy-D-galactose  (cytosol)
   Genes: ECOLC_RS22725

101. UDP-N-acetylglucosamine 2-epimerase, EC 5.1.3.14
   UDP-N-acetyl-D-glucosamine ⇌ UDP-N-acetyl-D-mannosamine  (cytosol)
   Genes: ECOLC_RS22760

102. UDP-N-acetyl-D-mannosamine oxidoreductase, EC 1.1.1.336
   H2O + 2 Nicotinamide adenine dinucleotide + UDP-N-acetyl-D-mannosamine → 3 H+ + 2 Nicotinamide adenine dinucleotide - reduced + UDP-N-acetyl-D-mannosaminouronate  (cytosol)
   Genes: ECOLC_RS22755

103. UDP-N-acetylglucosamine 1-carboxyvinyltransferase, EC 2.5.1.7
   Phosphoenolpyruvate + UDP-N-acetyl-D-glucosamine → Phosphate + UDP-N-acetyl-3-O-(1-carboxyvinyl)-D-glucosamine  (cytosol)
   Genes: ECOLC_RS02715

104. UDP-N-acetylenolpyruvoylglucosamine reductase, EC 1.3.1.98
   H+ + Nicotinamide adenine dinucleotide phosphate - reduced + UDP-N-acetyl-3-O-(1-carboxyvinyl)-D-glucosamine → Nicotinamide adenine dinucleotide phosphate + UDP-N-acetylmuramate  (cytosol)
   Genes: ECOLC_RS21790

105. UDP-N-acetylmuramoyl-L-alanine synthetase, EC 6.3.2.8
   L-Alanine + ATP + UDP-N-acetylmuramate → ADP + H+ + Phosphate + UDP-N-acetylmuramoyl-L-alanine  (cytosol)
   Genes: ECOLC_RS19150

106. UDP-N-acetylmuramoyl-L-alanyl-D-glutamate synthetase, EC 6.3.2.9
   ATP + D-Glutamate + UDP-N-acetylmuramoyl-L-alanine → ADP + H+ + Phosphate + UDP-N-acetylmuramoyl-L-alanyl-D-glutamate  (cytosol)
   Genes: ECOLC_RS19165

107. UDP-N-acetylmuramoyl-L-alanyl-D-glutamyl-meso-2,6-diaminopimelate synthetase, EC 6.3.2.13
   Meso-2,6-Diaminoheptanedioate + ATP + UDP-N-acetylmuramoyl-L-alanyl-D-glutamate → ADP + H+ + Phosphate + UDP-N-acetylmuramoyl-L-alanyl-D-gamma-glutamyl-meso-2,6-diaminopimelate  (cytosol)
   Genes: ECOLC_RS19180

108. Glutamine-fructose-6-phosphate transaminase, EC 2.6.1.16
   D-Fructose 6-phosphate + L-Glutamine → D-Glucosamine 6-phosphate + L-Glutamate  (cytosol)
   Genes: ECOLC_RS23035

109. Phosphoglucosamine mutase, EC 5.4.2.10
   D-Glucosamine 1-phosphate ⇌ D-Glucosamine 6-phosphate  (cytosol)
   Genes: ECOLC_RS02780

110. Glutamate racemase, EC 5.1.1.3
   D-Glutamate ⇌ L-Glutamate  (cytosol)
   Genes: ECOLC_RS21815

111. DTDP-4-amino-4,6-dideoxy-D-glucose transaminase, EC 2.6.1.59
   DTDP-4-dehydro-6-deoxy-D-glucose + L-Glutamate → 2-Oxoglutarate + DTDP-4-amino-4,6-dideoxy-D-galactose  (cytosol)
   Genes: ECOLC_RS22735

112. DTDP-4-amino-4,6-dideoxy-D-glucose acetyltransferase, EC 2.3.1.210
   Acetyl-CoA + DTDP-4-amino-4,6-dideoxy-D-galactose → Coenzyme A + DTDP-4-acetamido-4,6-dideoxy-D-galactose + H+  (cytosol)
   Genes: ECOLC_RS22740

113. UTP-glucose-1-phosphate uridylyltransferase (irreversible), EC 2.7.7.9, 2.7.7.64
   D-Glucose 1-phosphate + H+ + UTP → Diphosphate + UDPglucose  (cytosol)
   Genes: ECOLC_RS12810

114. UDPglucose 6-dehydrogenase, EC 1.1.1.22
   H2O + 2 Nicotinamide adenine dinucleotide + UDPglucose → 3 H+ + 2 Nicotinamide adenine dinucleotide - reduced + UDP-D-glucuronate  (cytosol)
   Genes: ECOLC_RS08630

115. Myo-inositol 1-phosphatase, EC 3.1.3.25
   H2O + 1D-myo-Inositol 1-phosphate → Myo-Inositol + Phosphate  (cytosol)
   Genes: ECOLC_RS06155

116. Glucose-1-phosphate thymidylyltransferase, EC 2.7.7.24
   DTTP + D-Glucose 1-phosphate + H+ → DTDPglucose + Diphosphate  (cytosol)
   Genes: ECOLC_RS08570 or RffH

117. DTDPglucose 4,6-dehydratase, EC 4.2.1.46
   DTDPglucose → DTDP-4-dehydro-6-deoxy-D-glucose + H2O  (cytosol)
   Genes: RffG or ECOLC_RS08560

118. DTDP-4-dehydrorhamnose 3,5-epimerase, EC 5.1.3.13
   DTDP-4-dehydro-6-deoxy-D-glucose → DTDP-4-dehydro-6-deoxy-L-mannose  (cytosol)
   Genes: ECOLC_RS08575

119. DTDP-4-dehydrorhamnose reductase, EC 1.1.1.133
   DTDP-4-dehydro-6-deoxy-L-mannose + H+ + Nicotinamide adenine dinucleotide phosphate - reduced → DTDP-L-rhamnose + Nicotinamide adenine dinucleotide phosphate  (cytosol)
   Genes: ECOLC_RS08565

120. Undecaprenyl-diphosphatase (periplasm)
   H2O + Undecaprenyl diphosphate → H+ + Phosphate + Undecaprenyl phosphate  (periplasm)
   Genes: ECOLC_RS12575 or ECOLC_RS03400 or ECOLC_RS15030

121. Undecaprenyl-diphosphatase
   H2O + Undecaprenyl diphosphate → H+ + Phosphate + Undecaprenyl phosphate  (cytosol)
   Genes: ECOLC_RS15030 or ECOLC_RS12575 or ECOLC_RS03400

122. Fatty-acid-CoA ligase (octadecenoate transport via vectoral Co-A coupling)
   ATP [cytosol] + Coenzyme A [cytosol] + H+ [periplasm] + Octadecenoate (n-C18:1) [periplasm] → AMP [cytosol] + H+ [cytosol] + Octadecenoyl-CoA (n-C18:1CoA) [cytosol] + Diphosphate [cytosol]
   Genes: ECOLC_RS09830 or ECOLC_RS10375

123. Fatty-acid-CoA thioesterase (octadecenoate)
   H2O + Octadecenoyl-CoA (n-C18:1CoA) → Coenzyme A + H+ + Octadecenoate (n-C18:1)  (cytosol)
   Genes: ECOLC_RS17005

124. Fatty-acid-CoA ligase (hexanoate transport via vectoral Co-A coupling)
   ATP [cytosol] + Coenzyme A [cytosol] + H+ [periplasm] + Hexanoate (n-C6:0) [periplasm] → AMP [cytosol] + H+ [cytosol] + Hexanoyl-CoA (n-C6:0CoA) [cytosol] + Diphosphate [cytosol]
   Genes: ECOLC_RS09830 or ECOLC_RS10375

125. Fatty-acid-CoA thioesterase (hexanoate)
   H2O + Hexanoyl-CoA (n-C6:0CoA) → Coenzyme A + H+ + Hexanoate (n-C6:0)  (cytosol)
   Genes: ECOLC_RS17005

126. Fatty-acid-CoA ligase (octanoate transport via vectoral Co-A coupling)
   ATP [cytosol] + Coenzyme A [cytosol] + H+ [periplasm] + Octanoate (n-C8:0) [periplasm] → AMP [cytosol] + H+ [cytosol] + Octanoyl-CoA (n-C8:0CoA) [cytosol] + Diphosphate [cytosol]
   Genes: ECOLC_RS09830 or ECOLC_RS10375

127. Fatty-acid-CoA thioesterase (octanoate)
   H2O + Octanoyl-CoA (n-C8:0CoA) → Coenzyme A + H+ + Octanoate (n-C8:0)  (cytosol)
   Genes: ECOLC_RS17005

128. GDP-4-dehydro-6-deoxy-D-mannose epimerase, EC 5
   GDP-4-dehydro-6-deoxy-D-mannose → GDP-4-oxo-L-fucose  (cytosol)
   Genes: ECOLC_RS08500

129. GDP-4-oxo-L-fucose reductase, EC 1.1.1.271
   GDP-4-oxo-L-fucose + H+ + Nicotinamide adenine dinucleotide phosphate - reduced → GDP-L-fucose + Nicotinamide adenine dinucleotide phosphate  (cytosol)
   Genes: ECOLC_RS08500

130. GDP-mannose mannosyl hydrolase
   GDP-D-mannose + H2O → GDP + H+ + D-Mannose  (cytosol)
   Genes: ECOLC_RS08505

131. GDP-mannose phyrophosphatase, EC 3.6.1.-, 3.6.1.21
   GDP-D-mannose + H2O → GMP + 2 H+ + D-Mannose 1-phosphate  (cytosol)
   Genes: ECOLC_RS06505

132. Mannose-1-phosphate guanylyltransferase (GDP), EC 2.7.7.22
   GDP + H+ + D-Mannose 1-phosphate → GDP-D-mannose + Phosphate  (cytosol)
   Genes: ECOLC_RS08515

133. GDP-D-mannose dehydratase, EC 4.2.1.47
   GDP-D-mannose → GDP-4-dehydro-6-deoxy-D-mannose + H2O  (cytosol)
   Genes: ECOLC_RS08495